Organism: Fusarium fujikuroi IMI 58289
Core enzymes: TC (Class1)

Genes, in cluster order
- STC5 (FFUJ_11739; XP_023437750.1; 401 aa, -): terpene synthase STC5

References: PMID 27294564, doi:10.1002/anie.201603782

The cluster makes guaia-6,10(14)-diene (FunBGCs FBGC00462).